EC 4.1.1.7: benzoylformate decarboxylase (BRENDA) (part 4 of 5)
Reaction: phenylglyoxylate = benzaldehyde + CO2

Variants (continued):
- A460Y (site-directed mutagenesis, the mutant shows altered substrate specificity compared to the wild-type enzyme); Pseudomonas putida [Andrews 2013]
- A460Y (the mutant shows significantly improved catalytic activity toward pyruvate); Pseudomonas putida [Yep 2009]
- F464I (for this variant the highest amounts of (S)-2-hydroxypropiophenone-product can be detected at low benzaldehyde concentrations and slightly acidic conditions at pH 6.5); Pseudomonas putida [Berheide 2010]
- F464I (strongly decreased activity); Pseudomonas putida [Knoll 2006]
- F464I (the mutant exhibits an increased (R)-2-hydroxypropiophenone selectivity); Pseudomonas putida [Kara 2011]
- G464I (activity with pyruvate is higher than wild-type activity, activity with 2-oxobutanoic acid is 1.2fold lower than wild-type activity, activity with 2-oxopentanoic acid is 4.8fold lower than wild-type value, activity with 2-oxohexanoic acid is 1.6fold lower than wild-type activity, activity with 3-methyl-2-oxobutanoic acid is 1.1fold higher than wild-type activity, activity with 3-methyl-2-oxopentanoic acid is 1.3fold higher than wild-type activity, activity with 2-oxo-4-methylpentanoic acid is 1.1fold higher than wild-type activity, activity with 4,4-dimethyl-2-oxopentanoic acid is identical to wild-type activity, activity with 2-oxo-4-methylhexanoic acid is 1.3fold higher than wild-type activity, activity with, activity with benzoylformate is 9.2fold lower than wild-type activity, activity with 2-oxo-3-phenylpropanoic acid is identical to wild-type activity, activity with 2-oxo-4-phenylbutanoic acid is9.3fold lower than wild-type activity, no activity with 2-oxo-5-phenylpentanoic acid. The ratio of turnover number to KM-value for benzoylformate is 31.8fold lower than the wild-type value. Mutation has no effect on the range of products obtained by carboligation of acetaldehyde and benzaldehyde, the yield of the product 2-hydroxypropiophenone an decreases about 3fold and the enantioselectivity of acetoin and 2-hydroxypropiophenone is altered); Pseudomonas putida [Siegert 2005]
- H281A (4.5fold increase in Km-value for benzoylformate, 3443fold decrease in turnover number for benzoylformate, 171fold increase in Ki-value for (R)-mandelate compared to wild-type enzyme); Pseudomonas putida [Polovnikova 2003]
- H281A (inactive); Pseudomonas putida [Topal 2010]
- H281A (mutant with 152fold decreased kcat value compared to the wild type enzyme); Pseudomonas putida [Yep 2008]
- H281A (mutant with high cofactor binding affinity); Pseudomonas putida [Palmen 2010]
- H281A (site-directed mutagenesis, the mutant shows about 600fold reduced catalytic efficiency compared to the wild-type enzyme); Pseudomonas putida [Andrews 2013]
- H281A (strongly decreased activity); Pseudomonas putida [Knoll 2006]
- H281F (mutant with 4.9fold decrease in kcat value compared to the wild type enzyme); Pseudomonas putida [Yep 2008]
- H281F (site-saturation mutagenesis, the mutant shows reduced activity compared to the wild-type enzyme); Pseudomonas putida [Andrews 2013]
- H281F (the mutation leads to a 5fold decrease in the enzyme activity); Pseudomonas putida [Topal 2010]
- H281N (mutant with 17fold decrease in kcat value compared to the wild type enzyme); Pseudomonas putida [Yep 2008]
- H281Q (mutant with 37fold decrease in kcat value compared to the wild type enzyme); Pseudomonas putida [Yep 2008]
- H281T (mutant with 159fold decrease in kcat value compared to the wild type enzyme); Pseudomonas putida [Yep 2008]
- H281W (mutant with 19fold decrease in kcat value compared to the wild type enzyme); Pseudomonas putida [Yep 2008]
- H281Y (mutant with 46fold decrease in kcat value compared to the wild type enzyme); Pseudomonas putida [Yep 2008]
- H281Y (site-saturation mutagenesis, the mutant shows reduced activity compared to the wild-type enzyme); Pseudomonas putida [Andrews 2013]
- H70A (5.2fold increase in Km-value for benzoylformate, 3443fold decrease in turnover number for benzoylformate, 40fold increase in Ki-value for (R)-mandelate compared to wild-type enzyme); Pseudomonas putida [Polovnikova 2003]
- H70A (inactive); Pseudomonas putida [Topal 2010]
- H70A (mutant exhibits 4000fold decreased catalytic activity compared to the wild type enzyme); Pseudomonas putida [Yep 2008]
- H70A (site-directed mutagenesis, the mutant shows about 4000fold reduced catalytic efficiency compared to the wild-type enzyme); Pseudomonas putida [Andrews 2013]
- H70A (strongly decreased activity); Pseudomonas putida [Knoll 2006]
- H70F (mutant exhibits a 236fold decrease in kcat/Km compared to the wild type enzyme); Pseudomonas putida [Yep 2008]
- H70F (site-saturation mutagenesis, the mutant shows reduced activity compared to the wild-type enzyme); Pseudomonas putida [Andrews 2013]
- H70L (mutant exhibits a 33fold decrease in kcat/Km compared to the wild type enzyme); Pseudomonas putida [Yep 2008]
- H70L (site-saturation mutagenesis, the mutant shows reduced activity compared to the wild-type enzyme); Pseudomonas putida [Andrews 2013]
- H70L (the mutant shows 30% decrease in the enzyme activity); Pseudomonas putida [Topal 2010]
- H70S (mutant exhibits a 197fold decrease in kcat/Km compared to the wild type enzyme); Pseudomonas putida [Yep 2008]
- H70T (mutant exhibits a 25fold decrease in kcat/Km compared to the wild type enzyme); Pseudomonas putida [Yep 2008]
- H70T (the mutant shows 30% decrease in the enzyme activity); Pseudomonas putida [Topal 2010]
- I466A (the mutant shows increased catalytic efficiency for benzoylformate compared to the wild type enzyme); Mycolicibacterium smegmatis [Andrews 2015]
- L403E (kcat value of the L403E variant is only 18fold lower than that of wild-type BFDC); Pseudomonas putida [Andrews 2013]
- L403F (L403F variant shows about 10fold increased Km value for the substrate compared to the wild-type enzyme, the cofactor is displaced with the thiazolium ring away); Pseudomonas putida [Andrews 2013]
- L403X (half the L403X colonies screened have at least 10% of wild-type activity); Pseudomonas putida [Andrews 2013]
- L461A (the mutant catalyzes the S-stereoselective addition of larger acceptor aldehydes, such as propanal with benzaldehyde and its derivatives (a reaction not catalyzed by the wild type enzyme)); Pseudomonas putida [Gocke 2008]
- L461A (the mutant has decreased activity compared to the wild type enzyme, the enantioselectivity of the (S)-2-hydroxypropiophenone formation is increased by 6%. In the case of propionaldehyde, the enzyme activity increases considerably from 6% with wild type BFD to 21.5%. With butyraldehyde the already low enzyme activity does not change); Pseudomonas putida [Topal 2010]
- L461G (the mutant catalyzes the S-stereoselective addition of larger acceptor aldehydes, such as propanal with benzaldehyde and its derivatives (a reaction not catalyzed by the wild type enzyme)); Pseudomonas putida [Gocke 2008]
- L461G (the mutant has decreased activity compared to the wild type enzyme, the enantioselectivity of the (S)-2-hydroxypropiophenone formation is increased by 6%. In the case of propionaldehyde, the enzyme activity increases considerably from 6% with wild type BFD to 23%. With butyraldehyde the already low enzyme activity does not change); Pseudomonas putida [Topal 2010]
- L461V (mutant exhibits a higher Km value compared to the wild type enzyme); Pseudomonas putida [Gocke 2008]
- L476A (has a 4.11fold higher carboligase activity than the wild type enzyme); Pseudomonas putida [Lingen 2002]
- L476C (has a 4.31fold higher carboligase activity than the wild type enzyme); Pseudomonas putida [Lingen 2002]
- L476G (has a 4.27fold higher carboligase activity than the wild type enzyme); Pseudomonas putida [Lingen 2002]
- L476H (has a 3.19fold higher carboligase activity than the wild type enzyme); Pseudomonas putida [Lingen 2002]
- L476H (mutant with low cofactor binding affinity); Pseudomonas putida [Palmen 2010]
- L476K (has a 5fold higher carboligase activity than the wild type enzyme); Pseudomonas putida [Lingen 2002]
- L476M (has a 4.23fold higher carboligase activity than the wild type enzyme); Pseudomonas putida [Lingen 2002]
- L476P (decreased activity); Pseudomonas putida [Lingen 2002]
- L476P (mutant with low cofactor binding affinity); Pseudomonas putida [Palmen 2010]
- L476P (the mutant variant shows improved carboligase activity in organic solvents compared to the wild-type enzyme); Pseudomonas putida [Andrews 2013]
- L476P/S181T (mutant with low cofactor binding affinity); Pseudomonas putida [Palmen 2010]
- L476Q (has a 5.06fold higher carboligase activity than the wild type enzyme); Pseudomonas putida [Lingen 2002]
- L476Q (mutant enzyme selectively catalyzes the formation of enantiopure (S)-2-hydroxy-1-(2-methylphenyl)propan-1-one with excellent yield, a reaction which is only poorly catalyzed by the wild-type enzyme. Vmax and Km-value for decraboxylation of benzoylformate are not effected); Pseudomonas putida [Lingen 2003]
- L476Q (the mutant has an intermediate cofactor binding strength); Pseudomonas putida [Palmen 2010]
- L476Q (the mutant variant shows improved carboligase activity in organic solvents compared to the wild-type enzyme); Pseudomonas putida [Andrews 2013]
- L476Q/S535G (decreased activity); Pseudomonas putida [Lingen 2002]
- L476S (has a 3.5fold higher carboligase activity than the wild type enzyme); Pseudomonas putida [Lingen 2002]
- L476T (has a 3.98fold higher carboligase activity than the wild type enzyme); Pseudomonas putida [Lingen 2002]
- M365L/L461S (mutant enzyme selectively catalyzes the formation of enantiopure (S)-2-hydroxy-1-(2-methylphenyl)propan-1-one with excellent yield, a reaction which is only poorly catalyzed by the wild-type enzyme. Mutant enzyme retains only 9% of the wild-type BFD carboligase activity. Decrease in Vmax value as well as an increase in the Km-value for decarboxylation of benzoylformate by mutant enzyme compared to that of wild-type enzyme); Pseudomonas putida [Lingen 2003]
- P24A (mutant exhibits a higher Km value compared to the wild type enzyme); Pseudomonas putida [Gocke 2008]
- S181T (has a 1.75fold higher carboligase activity than the wild type enzyme); Pseudomonas putida [Lingen 2002]
- S181T (mutant with high cofactor binding affinity); Pseudomonas putida [Palmen 2010]
- S181T/L476P (increased activity); Pseudomonas putida [Lingen 2002]
- S26A (23.1fold increase in Km-value for benzoylformate, 54fold decrease in turnover number for benzoylformate, 100fold increase in Ki-value for (R)-mandelate compared to wild-type enzyme); Pseudomonas putida [Polovnikova 2003]
- S26A (mutant with 21fold decrease in kcat value compared to the wild type enzyme); Pseudomonas putida [Yep 2008]
- S26A (site-directed mutagenesis, the mutant shows about 600fold reduced catalytic efficiency compared to the wild-type enzyme, the S26A variant showed a 30fold increase in Km for benzoylformate and a 100fold increase in Ki value for R-mandelate); Pseudomonas putida [Andrews 2013]
- S26A (strongly decreased activity); Pseudomonas putida [Knoll 2006]
- S26L (mutant exhibits no significant loss of activity compared to the wild type enzyme (2fold decrease in kcat value)); Pseudomonas putida [Yep 2008]
- S26L (site-saturation mutagenesis, the mutant shows reduced activity compared to the wild-type enzyme); Pseudomonas putida [Andrews 2013]
- S26M (mutant exhibits no significant loss of activity compared to the wild type enzyme (12fold decrease in kcat value)); Pseudomonas putida [Yep 2008]
- S26M (site-saturation mutagenesis, the mutant shows reduced activity compared to the wild-type enzyme); Pseudomonas putida [Andrews 2013]
- S26T (mutant exhibits no significant loss of activity compared to the wild type enzyme (3fold decrease in kcat value)); Pseudomonas putida [Yep 2008]
- T377L (site-directed mutagenesis, the mutant shows altered substrate specificity compared to the wild-type enzyme); Pseudomonas putida [Andrews 2013]
- T377L (the mutant shows significantly improved catalytic activity toward pyruvate); Pseudomonas putida [Yep 2009]
- T377L/A460Y (site-directed mutagenesis, the mutant shows altered substrate specificity and kinetics compared to the wild-type enzyme); Pseudomonas putida [Andrews 2013]
- T377L/A460Y (the double mutant shows significantly improved catalytic activity toward pyruvate (11000fold improvement in the ratio between pyruvate and benzoylformate utilization)); Pseudomonas putida [Yep 2009]
- T377L/A460Y (the mutant exhibits a greater than 10000fold increase in pyruvate/benzoylformate substrate utilization ratio compared to that of the wild type enzyme); Pseudomonas putida [Andrews 2016]

Subunits:
- x * 56000, recombinant His-tagged enzyme, SDS-PAGE; Pseudomonas putida [Tural 2013]
- dimer; Pseudomonas putida [Andrews 2013]
- homotetramer; Pseudomonas putida [Peper 2011, Kara 2011, Andrews 2014]
- homotetramer (4 * 55000, gel filtration); Pseudomonas stutzeri [Saehuan 2007]
- homotetramer (4 * 56000, His6-tagged enzyme, SDS-PAGE); Pseudomonas putida [Tural 2015]
- homotetramer (x-ray crystallography); Pseudomonas putida [Bruning 2009]
- tetramer; Pseudomonas putida [Siegert 2005, Knoll 2006]
- tetramer (4 * 53614, calculation from nucleotide sequence); Pseudomonas putida [Iding 1998]
- tetramer (4 * 57000); Pseudomonas putida [Hasson 1995]

Molecular weight:
- 220000 Da (gel filtration); Pseudomonas stutzeri [Saehuan 2007]
- 240000 Da; Pseudomonas putida [Hilterhaus 2008]
- 248000 Da (gel filtration); Pseudomonas putida [Hasson 1995]
- 53614 Da (4 * 53614, calculation from nucleotide sequence); Pseudomonas putida [Iding 1998]
- 55000 Da (4 * 55000, gel filtration); Pseudomonas stutzeri [Saehuan 2007]
- 56000 Da (x * 56000, recombinant His-tagged enzyme, SDS-PAGE); Pseudomonas putida [Tural 2013]
- 57000 Da (4 * 57000); Pseudomonas putida [Hasson 1995]
- 80000 Da (gel filtration); Pseudomonas putida [Reynolds 1988]

pH optimum:
- 6; Neurospora crassa, Pseudomonas stutzeri [Ramakrishna Rao 1977, Saehuan 2007]
- 6-8.5; Pseudomonas putida [Nemeria 2007]
- 6.2; Pseudomonas putida [Hegeman 1970]
- 6.2 (decaboxylation of benzoylformate); Pseudomonas putida [Iding 2000]
- 7 (assay at); Pseudomonas putida [Pan 2013, Tural 2013]
- 7 (carboligation yielding (S)-2-hydroxy-1-phenyl-propanone with benzoylformate and acetaldehyde as substrate); Pseudomonas putida [Iding 2000]
- 7.5 (assay at, substrate phenylglyoxylate); Pseudomonas putida [Tural 2014]
- 8 (assay at); Pseudomonas putida [Hilterhaus 2008]
- 8 (the optimal pH is 8.0 or above for the carboligase reaction); Pseudomonas putida [Lingen 2002]
- 8.5 (assay at, cross acyloin reaction of benzaldehyde with acetaldehyde); Pseudomonas putida [Tural 2014]
- 8.5 (carboligation yielding (S)-2-hydroxy-1-phenyl-propanone with benzaldehyde and acetaldehyde as substrates); Pseudomonas putida [Iding 2000]

pH range:
- 4-8 (pH 4.0: about 50% of maximal activity, pH 8.0: about 60% of maximal activity, decaboxylation of benzoylformate); Pseudomonas putida [Iding 2000]
- 5-8.5 (pH 5.0: about 60% of maximal activity, pH 8.5: about 80% of maximal activity, carboligation with benzoylformate and acetaldehyde as substrate); Pseudomonas putida [Iding 2000]

Temperature optimum:
- 20 °C (assay at); Pseudomonas putida [Tural 2014]
- 30 °C (assay at); Pseudomonas putida [Pan 2013, Tural 2013]
- 35-50 °C; Pseudomonas stutzeri [Saehuan 2007]
- 40 °C; Neurospora crassa [Ramakrishna Rao 1977]
- 45 °C (temperature optimum for immobilized variant A460I/F464I); Pseudomonas putida [Peper 2011]
- 50 °C (at pH 8.0); Pseudomonas putida [Hilterhaus 2008]

Temperature range:
- 20-70 °C (At temperatures above 70°C and lower than 20°C the activity decreases below 10 U/g carrier.); Pseudomonas putida [Hilterhaus 2008]

pH stability:
- 10 (deactivation 0.1% per min); Pseudomonas putida [Iding 2000]
- 3 (deactivation is exponential); Pseudomonas putida [Iding 2000]
- 5.5 (deactivation kinetics is almost linear with 9.3% per min); Pseudomonas putida [Iding 2000]
- 5.5-7.5 (stable); Pseudomonas putida [Hasson 1995]
- 8 (slowly loses activity above pH 8); Pseudomonas putida [Hasson 1995]
- 8 (stable); Pseudomonas putida [Iding 2000]

Stability:
- BFD is stabilized by increasing water activity; Pseudomonas putida [Mikolajek 2007a]
- significant stabilizing effect of thiamin diphosphate and Mg2+; Pseudomonas putida [Iding 2000]
- the activity of the spherical silica-immobilized BFD A460I-F464I variant is determined to be 70% related to the activity of the free enzyme; Pseudomonas putida [Peper 2011]
- The freeze-drying of immobilized Sepabeads EC-EA/BFD leads to an inactivation of the enzyme.; Pseudomonas putida [Hilterhaus 2008]
- the wild type BFD has about 100% enzyme activity after 24 h incubation in 50 mM KPi-buffer without thiamine diphosphate; Pseudomonas putida [Palmen 2010]
- the wild type enzyme shows no loss of activity in cofactor-free buffer over 24 h; Pseudomonas putida [Lingen 2002]
- urea, less than 4 M, reversibly inactivates, thiamin diphosphate protects; Acinetobacter calcoaceticus [Jamaluddin 1973]

Storage:
- -15°C, stable for 48 h; Neurospora crassa [Ramakrishna Rao 1977]
- -20°C, lyophilized His-tagged enzyme is stable for several months; Pseudomonas putida [Iding 2000]
- 20°C, pH 7, in absence of cofactor and substrates, half-life is 3 days; Pseudomonas putida [Iding 2000]
- 20°C, pH 7, in presence of 0.5 mM thiamin diphosphate and 0.5 mM Mg2+, half-life is 36 d; Pseudomonas putida [Iding 2000]
- 20°C, pH 7, in presence of 0.5 mM thiamin diphosphate, 100 mM acetaldehyde and 0.5 mM Mg2+, half-life is 1.8 d; Pseudomonas putida [Iding 2000]
- 20°C, pH 7, in presence of 0.5 mM thiamin diphosphate, 200 mM acetaldehyde and 0.5 mM Mg2+, half-life is 1.5 d; Pseudomonas putida [Iding 2000]
- 20°C, pH 7, in presence of 0.5 mM thiamin diphosphate, 25 mM benzaldehyde and 0.5 mM Mg2+, half-life is 5.3 d; Pseudomonas putida [Iding 2000]
- 4°C, pH 7, in presence of 0.5 mM thiamin diphosphate and 0.5 mM Mg2+, half-life is 139 d; Pseudomonas putida [Iding 2000]

Organic solvents:
- DMSO (retains its full activity after 10 days of incubation in DMSO (20% v/v) at 25°C); Pseudomonas putida [Lingen 2002]
- Ethanol (retains its full activity after 10 days of incubation in aqueous ethanol (1.5 M) at 25°C); Pseudomonas putida [Lingen 2002]

Crystal structure:
- hanging drop vapor diffusion method, structure of the enzyme complexed with the inhibitor (R)-mandelate; Pseudomonas putida [Polovnikova 2003]
- hanging drop vapor diffusion method, using 100 mM Tris-HCl (pH 8.5), 150 mM CaCl2, 0.5% (w/v) 2-methyl-2,4-pentanediol, and 22% (w/v) PEG 400; Pseudomonas putida [Andrews 2014]
- in complex with (E)-2-oxo-4(pyridin-3-yl)-3-butenoic acid or 3-(pyridin-3-yl)acrylaldehyde, hanging drop vapour diffusion method, in 100 mM TrisHCl (pH 8.5), 150 mM CaCl2, 0.5% (v/v) MPD [2-methyl-2,4-pentanediol], and 22% (v/v) PEG 400; Pseudomonas putida [Chakraborty 2009]
- in complex with methyl benzoylphosphonate, hanging drop vapor diffusion method, using 100 mM Tris-HCl (pH 8.5), 150 mM CaCl2, 22% (v/v) PEG 400; Pseudomonas putida [Brandt 2009]
- mutant enzyme L461A, hanging drop vapour diffusion method; Pseudomonas putida [Gocke 2008]
- mutant enzyme T377L/A460Y, hanging drop vapor diffusion method, using 0.1 M Tris (pH 8.5), 0.15 M CaCl2 and 22% PEG 400 (w/w); Pseudomonas putida [Andrews 2016]
- sitting drop vapor diffusion method, using 25% (w/v) polyethylene glycol 2000 and 0.2 M MgCl2, at pH 6.; Pseudomonas putida [Bruning 2009]
- sitting drop vapor diffusion method, using 4.0 M sodium formate; Mycolicibacterium smegmatis [Andrews 2015]

Cloning:
- expressed in Escherichia coli BL21(DE3) cells; Pseudomonas stutzeri, Pseudomonas putida [Saehuan 2007, Yep 2008, Andrews 2014]
- expressed in Escherichia coli BL21(DE3)pLysS cells; Pseudomonas putida [Chakraborty 2009, Yep 2009]
- expressed in Escherichia coli Escherichia coli SG13009 pKK233-2; Pseudomonas putida [Palmen 2010]
- expressed in Escherichia coli Rosetta2(DE3)pLysS cells; Mycolicibacterium smegmatis [Andrews 2015]
- expressed in Escherichia coli SG13009 cells; Pseudomonas putida [Peper 2011, Kara 2011, Tural 2015]
- expressed in Escherichia coli strain BL21(DE3); Pseudomonas putida [Henning 2006]
- expressed in Escherichia coli strain SG13009; Pseudomonas putida [Berheide 2010]
- expressed in Escherichia coli strain SG13009/pREP4; Pseudomonas putida [Lingen 2002]
- expression as a hexahistidine fusion protein in Escherichia coli; Pseudomonas putida [Iding 2000]
- expression of His-tagged enzyme in Escherichia coli strain SG13009; Pseudomonas putida [Tural 2013]
- expression of mutant enzyme L476Q and M365L/L461S in Escherichia coli; Pseudomonas putida [Lingen 2003]
- gene mdlC, recombinant expression in Escherichia coli strain BL21(DE3), suncloning in Escherichia coli strain DH5alpha; Pseudomonas putida [Pan 2013]
- Production as hexahistidine fusion protein by fermentation of Escherichia coli cells as host strain.; Pseudomonas putida [Hilterhaus 2008]
- recombinant expression of His-tagged enzyme in Escherichia coli strain SG13009; Pseudomonas putida [Tural 2014]
- wild-type and mutant enzymes A460I, F464I and A460I/F464I; Pseudomonas putida [Siegert 2005]

Purification:
- by Ni-NTA column purification.; Pseudomonas putida [Hilterhaus 2008]
- HiTrap Ni2+ chelating column chromatography; Mycolicibacterium smegmatis [Andrews 2015]
- large-scale; Pseudomonas putida [Hasson 1995]
- Ni-NTA column chromatography; Pseudomonas putida [Lingen 2002, Chakraborty 2009, Palmen 2010, Andrews 2014, Tural 2015]
- Ni-NTA column chromatography and Superdex G200 gel filtration; Pseudomonas putida [Gocke 2008]
- Phenyl Sepharose FF column chromatography and Q Sepharose FF column chromatography; Pseudomonas stutzeri [Saehuan 2007]
- Q-Sepharose column chromatography and Superdex 200 gel filtration; Pseudomonas putida [Peper 2011, Kara 2011]
- Q-Sepharose column chromatography, Superdex 200 gel filtration; Pseudomonas putida [Berheide 2010]
- recombinant His-tagged enzyme from Escherichia coli by nickel affinity chromatography; Pseudomonas putida [Tural 2013]
- recombinant His-tagged enzyme from Escherichia coli strain SG13009 by nickel affinity chromatography; Pseudomonas putida [Tural 2014]
- recombinant wild-type and mutant enzymes; Pseudomonas putida [Siegert 2005]

Application:
- biotechnology (Production of immobilized enzyme on Sepabeads EC-EA by C-C coupling); Pseudomonas putida [Hilterhaus 2008]
- synthesis (enzyme-catalyzed synthesis of enantiomerically pure (R)-benzoin derivatives in good yield); Pseudomonas putida [Demir 1999]
- synthesis (purified recombinant His-tagged enzyme immobilized on magnetic nanoparticles, microspheres, nanospheres and ferrofluids, is used for enantioselective synthesis of (S)-2-hydroxyketones. Its stereoselectivity is highly dependent on the structure of the substrate aldehydes. The heterogeneous biocatalyst is offering the ease of immobilization along with the separation steps of metal affinity ligand (Cu2+-iminodiacetic acid) coated magnetic nanoparticles. Reusability of immobilized enzyme for carboligation reactions); Pseudomonas putida [Tural 2013]
- synthesis (synthesis of enantiopure unsymmetrical and symmetrical 2-hydroxy ketones); Pseudomonas putida [Dünnwald 2000]
- synthesis (the enzyme recombinantly expressed in Escherichia coli is useful for production of ethyl vanillin, i.e. 3-ethoxy-4-hydroxybenzaldehyde, which is a good substitute for vanillin in foods and perfumes since it is 3.5times stronger in flavor and keeps better condition in storage and transport); Pseudomonas putida [Pan 2013]

References:
[Reynolds 1988] Reynolds, L.J.; Garcia, G.A.; Kozarich, J.W.; Kenyon, G.L. Differential reactivity in the processing of [p-(halomethyl)benzoyl]formates by benzoylformate decarboxylase, a thiamin pyrophosphate dependent enzyme (1988), Biochemistry, 27, 5530-5538.
[Ramakrishna Rao 1977] Ramakrishna Rao, D.N.; Vaidyanathan, C.S. Metabolism of mandelic acid by Neurospora crassa (1977), Can. J. Microbiol., 23, 1496-1499.
[Jamaluddin 1973] Jamaluddin, M.; Fewson, C.A. Negative Co-operativity in the benzoylformate decarboxylase of Acinetobacter calcoaceticus N.C.I.B. 8250 (1973), Biochem. Soc. Trans., 1, 1258-1260.
[Hegeman 1970] Hegeman, G.D. Benzoylformate decarboxylase (Pseudomonas putida) (1970), Methods Enzymol., 17A, 674-678.
[Iding 1998] Iding, H.; Siegert, P.; Mesch, K.; Pohl, M. Application of alpha-keto acid decarbpoxylases in biotransformations (1998), Biochim. Biophys. Acta, 1385, 307-322.
[Hasson 1995] Hasson, M.S.; Muscate, A.; Henehan, G.T.M.; Guidinger, P.F.; Petsko, G.A.; Ringe, D.; Kenyon, G.L. Purification and crystallization of benzoylformate decarboxylase (1995), Protein Sci., 4, 955-959.
[Polovnikova 2003] Polovnikova, E.S.; McLeish, M.J.; Sergienko, E.A.; Burgner, J.T.; Anderson, N.L.; Bera, A.K.; Jordan, F.; Kenyon, G.L.; Hasson, M.S. Structural and kinetic analysis of catalysis by a thiamin diphosphate-dependent enzyme, benzoylformate decarboxylase (2003), Biochemistry, 42, 1820-1830.
[Iding 2000] Iding, H.; Dünnwald, T.; Greiner, L.; Liese, A.; Müller, M.; et al. Benzoylformate decarboxylase from Pseudomonas putida as stable catalyst for the synthesis of chiral 2-hydroxy ketones (2000), Chem. Eur. J., 6, 1483-1495.
[Lingen 2003] Lingen, B.; Kolter-Jung, D.; Dunkelmann, P.; Feldmann, R.; Grotzinger, J.; Pohl, M.; Muller, M. Alteration of the substrate specificity of benzoylformate decarboxylase from Pseudomonas putida by directed evolution (2003), ChemBioChem, 4, 721-726.
[Dünnwald 2000] Dünnwald, T.; Demir, A.S.; Siegert, P.; Pohl, M.; Muller, M. Enantioselective synthesis of (S)-2-hydroxypropanone derivatives by benzoylformate decarboxylase catalyzed C-C bond formation (2000), Eur. J. Org. Chem., 2000, 2161-2170.
[Demir 1999] Demir, A.S.; Dünnwald, T.; Iding, H.; Pohl, M.; Müller, M. Asymmetric benzoin reaction catalyzed by benzoylformate decarboxylase (1999), Tetrahedron, 10, 4769-4774.
[Siegert 2005] Siegert, P.; McLeish, M.J.; Baumann, M.; Iding, H.; Kneen, M.M.; Kenyon, G.L.; Pohl, M. Exchanging the substrate specificities of pyruvate decarboxylase from Zymomonas mobilis and benzoylformate decarboxylase from Pseudomonas putida (2005), Protein Eng. Des. Sel., 18, 345-357.
[Henning 2006] Henning, H.; Leggewie, C.; Pohl, M.; Mueller, M.; Eggert, T.; Jaeger, K.E. Identification of novel benzoylformate decarboxylases by growth selection (2006), Appl. Environ. Microbiol., 72, 7510-7517.
[Nemeria 2007] Nemeria, N.; Korotchkina, L.; McLeish, M.J.; Kenyon, G.L.; Patel, M.S.; Jordan, F. Elucidation of the chemistry of enzyme-bound thiamin diphosphate prior to substrate binding: defining internal equilibria among tautomeric and ionization states (2007), Biochemistry, 46, 10739-10744.
[Saehuan 2007] Saehuan, C.; Rojanarata, T.; Wiyakrutta, S.; McLeish, M.J.; Meevootisom, V. Isolation and characterization of a benzoylformate decarboxylase and a NAD+/NADP+-dependent benzaldehyde dehydrogenase involved in D-phenylglycine metabolism in Pseudomonas stutzeri ST-201 (2007), Biochim. Biophys. Acta, 1770, 1585-1592.
[Knoll 2006] Knoll, M.; Mueller, M.; Pleiss, J.; Pohl, M. Factors mediating activity, selectivity, and substrate specificity for the thiamin diphosphate-dependent enzymes benzaldehyde lyase and benzoylformate decarboxylase (2006), Chembiochem, 7, 1928-1934.
[Mikolajek 2007a] Mikolajek, R.; Spiess, A.C.; Pohl, M.; Lamare, S.; Buechs, J. An activity, stability and selectivity comparison of propioin synthesis by thiamine diphosphate-dependent enzymes in a solid/gas bioreactor (2007), Chembiochem, 8, 1063-1070.
[Lingen 2002] Lingen, B.; Grotzinger, J.; Kolter, D.; Kula, M.R.; Pohl, M. Improving the carboligase activity of benzoylformate decarboxylase from Pseudomonas putida by a combination of directed evolution and site-directed mutagenesis (2002), Protein Eng., 15, 585-593.
[Chakraborty 2009] Chakraborty, S.; Nemeria, N.S.; Balakrishnan, A.; Brandt, G.S.; Kneen, M.M.; Yep, A.; McLeish, M.J.; Kenyon, G.L.; Petsko, G.A.; Ringe, D.; Jordan, F. Detection and time course of formation of major thiamin diphosphate-bound covalent intermediates derived from a chromophoric substrate analogue on benzoylformate decarboxylase (2009), Biochemistry, 48, 981-994.
[Hilterhaus 2008] Hilterhaus, L.; Minow, B.; Mueller, J.; Berheide, M.; Quitmann, H.; Katzer, M.; Thum, O.; Antranikian, G.; Zeng, A.P.; Liese, A. Practical application of different enzymes immobilized on sepabeads (2008), Bioprocess Biosyst. Eng., 31, 163-171.
[Gocke 2008] Gocke, D.; Walter, L.; Gauchenova, E.; Kolter, G.; Knoll, M.; Berthold, C.L.; Schneider, G.; Pleiss, J.; Mueller, M.; Pohl, M. Rational protein design of ThDP-dependent enzymes-engineering stereoselectivity (2008), ChemBioChem, 9, 406-412.
[Yep 2008] Yep, A.; Kenyon, G.L.; McLeish, M.J. Saturation mutagenesis of putative catalytic residues of benzoylformate decarboxylase provides a challenge to the accepted mechanism (2008), Proc. Natl. Acad. Sci. USA, 105, 5733-5738.
[Brandt 2009] Brandt, G.S.; Kneen, M.M.; Chakraborty, S.; Baykal, A.T.; Nemeria, N.; Yep, A.; Ruby, D.I.; Petsko, G.A.; Kenyon, G.L.; McLeish, M.J.; Jordan, F.; Ringe, D. Snapshot of a reaction intermediate: analysis of benzoylformate decarboxylase in complex with a benzoylphosphonate inhibitor (2009), Biochemistry, 48, 3247-3257.
[Bruning 2009] Bruning, M.; Berheide, M.; Meyer, D.; Golbik, R.; Bartunik, H.; Liese, A.; Tittmann, K. Structural and kinetic studies on native intermediates and an intermediate analogue in benzoylformate decarboxylase reveal a least motion mechanism with an unprecedented short-lived predecarboxylation intermediate (2009), Biochemistry, 48, 3258-3268.
[Yep 2009] Yep, A.; McLeish, M.J. Engineering the substrate binding site of benzoylformate decarboxylase (2009), Biochemistry, 48, 8387-8395.
[Berheide 2010] Berheide, M.; Peper, S.; Kara, S.; Long, W.S.; Schenkel, S.; Pohl, M.; Niemeyer, B.; Liese, A. Influence of the hydrostatic pressure and pH on the asymmetric 2-hydroxyketone formation catalyzed by Pseudomonas putida benzoylformate decarboxylase and variants thereof (2010), Biotechnol. Bioeng., 106, 18-26.
[Topal 2010] Topal, K.; Atilgan, C.; Demir, A.; Aviyente, V. Understanding the mode of action of ThDP in benzoylformate decarboxylase (2010), Biopolymers, 93, 32-46.
[Peper 2011] Peper, S.; Kara, S.; Long, W.S.; Liese, A.; Niemeyer, B. Immobilization and characterization of benzoylformate decarboxylase from Pseudomonas putida on spherical silica carrier (2011), Bioprocess Biosyst. Eng., 34, 671-680.
[Kara 2011] Kara, S.; Long, W.S.; Berheide, M.; Peper, S.; Niemeyer, B.; Liese, A. Influence of reaction conditions on the enantioselectivity of biocatalyzed C-C bond formations under high pressure conditions (2011), J. Biotechnol., 152, 87-92.
[Palmen 2010] Palmen, T.G.; Nieveler, J.; Froelich, B.; Treffenfeldt, W.; Pohl, M.; Buechs, J. Physiological relation between respiration activity and heterologous expression of selected benzoylformate decarboxylase variants in Escherichia coli (2010), Microb. Cell Fact., 9, 76.
[Pan 2013] Pan, X.X.; Li, J.J.; Wang, M.G.; He, W.S.; Jia, C.S.; Zhang, X.M.; Feng, B.; Li, D.L.; Zeng, Z. Oxidative decarboxylation of mandelic acid derivative by recombinant Escherichia coli: a novel method of ethyl vanillin synthesis (2013), Biotechnol. Lett., 35, 921-927.
[Tural 2013] Tural, B.; Tural, S.; Demir, A.S. Carboligation reactions mediated by benzoylformate decarboxylase immobilized on a magnetic solid support (2013), Chirality, 25, 415-421.
[Andrews 2013] Andrews, F.H.; McLeish, M.J. Using site-saturation mutagenesis to explore mechanism and substrate specificity in thiamin diphosphate-dependent enzymes (2013), FEBS J., 280, 6395-6411.
[Tural 2014] Tural, B.; Tarhan, T.; Tural, S. Covalent immobilization of benzoylformate decarboxylase from Pseudomonas putida on magnetic epoxy support and its carboligation reactivity (2014), J. Mol. Catal. B, 102, 188-194.
[Andrews 2014] Andrews, F.H.; Rogers, M.P.; Paul, L.N.; McLeish, M.J. Perturbation of the monomer-monomer interfaces of the benzoylformate decarboxylase tetramer (2014), Biochemistry, 53, 4358-4367 .
[Andrews 2015] Andrews, F.H.; Horton, J.D.; Shin, D.; Yoon, H.J.; Logsdon, M.G.; Malik, A.M.; Rogers, M.P.; Kneen, M.M.; Suh, S.W.; McLeish, M.J. The kinetic characterization and X-ray structure of a putative benzoylformate decarboxylase from M. smegmatis highlights the difficulties in the functional annotation of ThDP-dependent enzymes (2015), Biochim. Biophys. Acta, 1854, 1001-1009 .
[Andrews 2016] Andrews, F.; Wechsler, C.; Rogers, M.; Meyer, D.; Tittmann, K.; McLeish, M. Mechanistic and structural insight to an evolved benzoylformate decarboxylase with enhanced pyruvate decarboxylase activity (2016), Catalysts, 6, 190 .
[Tural 2015] Tural, S.; Tural, B.; Demir, A.S. Heterofunctional magnetic metal-chelate-epoxy supports for the purification and covalent immobilization of benzoylformate decarboxylase from Pseudomonas putida and its carboligation reactivity (2015), Chirality, 27, 635-642 .